CELF3
Organism: Homo sapiens
Identifier: Q5SZQ8
Protein name: CUGBP Elav-like family member 3

Regulation collected from pathway and interaction resources:
- Binding partners, no direction known: ERG28 [HPRD, SPIKE; PMID 16169070, 16713569]; PCBP1 [HPRD, SPIKE; PMID 16713569]; SOBP [HPRD, SPIKE; PMID 16169070]; TLE1 [HPRD, SPIKE; PMID 16169070, 16713569]

Intercellular roles and location: intracellular